Data on one enzyme class from the literature (BRENDA) (part 1 of 3)
Reaction: acetyl-CoA + pyruvate + H2O = CoA + (2R)-2-hydroxy-2-methylbutanedioate

Natural substrates and products:
- (2S)-2-hydroxy-2-methylbutanedioate -> acetate + pyruvate; Leptospira interrogans, Methanocaldococcus jannaschii [Wang 2014, Yang 2014]
- (2S)-2-hydroxy-2-methylbutanedioate <=> acetate + pyruvate; Leptospira interrogans, Methanocaldococcus jannaschii, Methanocaldococcus jannaschii BW25113 [Ma 2008, Atsumi 2008]
- acetyl-CoA + pyruvate + H2O -> CoA + (2R)-2-hydroxy-2-methylbutanedioate; Leptospira interrogans, Crocosphaera subtropica ATCC 51142 [Ma 2008, Zhang 2009, Wu 2010]
- acetyl-CoA + pyruvate + H2O -> CoA + (2R)-2-hydroxy-2-methylbutanedioate (13C-labeled sodium acetate in culture medium to trace carbon pathways); Dehalococcoides mccartyi 195 [Tang 2009]
- acetyl-CoA + pyruvate + H2O -> CoA + (2R)-2-hydroxy-2-methylbutanedioate (14C-labeled acetyl-CoA); Rhodospirillum rubrum [Berg 2009]
- acetyl-CoA + pyruvate + H2O -> CoA + (2R)-2-hydroxy-2-methylbutanedioate (the enzyme is involved in the biosynthesis of isoleucine); Methanocaldococcus jannaschii [Howell 1999]
- acetyl-CoA + pyruvate + H2O -> CoA + (R)-citramalate; Methanocaldococcus jannaschii [Wu 2016]
- acetyl-CoA + pyruvate + H2O -> CoA + (R)-citramalate (the enzyme is involved in the threonine-independent biosynthesis of isoleucine via an alternative beta-methyl-D-malate pathway, the expression of cimA is transcriptionally regulated by isoleucine); Leptospira interrogans [Xu 2004]
- acetyl-CoA + pyruvate + H2O -> CoA + citramalate; Methanocaldococcus jannaschii, Escherichia coli, Leptospira interrogans, Geobacter sulfurreducens [Wu 2017, Parimi 2017, Webb 2018, Shi 2016]
- acetyl-CoA + pyruvate + H2O <=> CoA + (2S)-2-hydroxy-2-methylbutanedioate; Geobacter sulfurreducens [Risso 2008]
- pyruvate + acetyl-CoA + H2O -> (2R)-2-hydroxy-2-methylbutanedioate + CoA; Thermoanaerobacter sp. X514 [Feng 2009]

Substrates and products:
- LA2350 is a citramalate synthase without detectable alpha-isopropylmalate synthase activity; Leptospira interrogans [Xu 2004]
- LiCMS shows high substrate specificity for pyruvate, but has very weak or no detectable activities for other alpha-oxo acids, such as glyoxylate, 2-oxobutyrate, and 2-oxoisovalerate; Leptospira interrogans [Ma 2008]
- no activity with alpha-ketoglutarate, alpha-ketoadipate, alpha-ketopimelate, alpha-ketoisovalerate, and acetyl-CoA; Methanocaldococcus jannaschii [Howell 1999]
- acetate + pyruvate -> citramalate; Methanocaldococcus jannaschii, Methanocaldococcus jannaschii DSM 2661 [Wu 2017, Parimi 2017]
- acetyl-CoA + 2-oxobutyrate + H2O -> ?; Leptospira interrogans [Ma 2008]
- acetyl-CoA + 2-oxoisovalerate + H2O -> ?; Leptospira interrogans [Ma 2008]
- acetyl-CoA + glyoxylate + H2O -> ?; Leptospira interrogans [Ma 2008]
- acetyl-CoA + pyruvate + H2O -> CoA + (2R)-2-hydroxy-2-methyl-butanedioate; Methanocaldococcus jannaschii, Methanocaldococcus jannaschii BW25113 [Atsumi 2008]
- acetyl-CoA + pyruvate + H2O -> CoA + (2R)-2-hydroxy-2-methylbutanedioate (product: (R)-citramalate is 2-methylmalate); Methanocaldococcus jannaschii [Howell 1999]
- acetyl-CoA + pyruvate + H2O -> CoA + (2R)-2-hydroxy-2-methylbutanedioate (product: i.e. (-)-citramalate); Crocosphaera subtropica ATCC 51142 [Wu 2010]
- acetyl-CoA + pyruvate + H2O -> CoA + (R)-citramalate; Leptospira interrogans, Methanocaldococcus jannaschii, Methanocaldococcus jannaschii BW25113 [Ma 2008, Atsumi 2008, Zhang 2009]
- acetyl-CoA + pyruvate + H2O -> CoA + (R)-citramalate (the enzyme is strictly specific for pyruvate as the keto acid substrate); Leptospira interrogans [Xu 2004]
- acetyl-CoA + pyruvate + H2O -> CoA + (R)-citramalate (the organism exhibits an inactive pentose phosphate pathway and an alternate isoleucine biosynthesis pathway via the citramalate pathway that uses pyruvate and acetyl-CoA as precursors); Thermoanaerobacter sp. [Feng 2009]
- acetyl-CoA + pyruvate + H2O <=> (2S)-2-hydroxy-2-methylbutanedioate + CoA; Leptospira interrogans, Methanocaldococcus jannaschii, Methanocaldococcus jannaschii BW25113 [Ma 2008, Atsumi 2008]
- acetyl-CoA + pyruvate -> (3S)-citramalyl-CoA (the enzyme is strictly specific for pyruvate as keto acid substrate); Leptospira interrogans [Xu 2004]

Cofactors:
- acetyl-CoA; Leptospira interrogans, Methanocaldococcus jannaschii [Xu 2004, Howell 1999]

Metals and ions:
- Ca2+; Leptospira interrogans [Ma 2008]
- Ca2+ (enzymatic activity of LiCMS in the absence and presence of different metal ions. Ca2+ is an activator); Leptospira interrogans [Ma 2008]
- Co2+; Leptospira interrogans [Ma 2008]
- Co2+ (enzymatic activity of LiCMS in the absence and presence of different metal ions. Co2+ is an activator); Leptospira interrogans [Ma 2008]
- Cu2+ (enzymatic activity of LiCMS in the absence and presence of different metal ions. Cu2+ is an inhibitor); Leptospira interrogans [Ma 2008]
- K+; Leptospira interrogans [Ma 2008]
- K+ (enzymatic activity of LiCMS in the absence and presence of different metal ions. Co-activation by K+ in the presence of Mn2+); Leptospira interrogans [Ma 2008]
- Li+; Leptospira interrogans [Ma 2008]
- Mg2+; Leptospira interrogans [Ma 2008]
- Mg2+ (enzymatic activity of LiCMS in the absence and presence of different metal ions. Mg2+ is an activator); Leptospira interrogans [Ma 2008]
- Mg2+ (only 30% activity compared to Mn2+ presence); Rhodospirillum rubrum [Berg 2009]
- Mn2+; Leptospira interrogans [Ma 2008, Zhang 2009]
- Mn2+ (enzymatic activity of LiCMS in the absence and presence of different metal ions. Enzyme shows the highest activity in the presence of Mn2+. Coactivation by K+); Leptospira interrogans [Ma 2008]
- Mn2+ (reaction depends on the presence of Mn2+); Rhodospirillum rubrum [Berg 2009]
- Na+; Leptospira interrogans [Ma 2008]
- NH4+; Leptospira interrogans [Ma 2008]
- NH4+ (can act as a co-activator in the presence of Mn2+); Leptospira interrogans [Ma 2008]
- Ni2+; Leptospira interrogans [Ma 2008]
- Ni2+ (enzymatic activity of LiCMS in the absence and presence of different metal ions. Ni2+ is an activator); Leptospira interrogans [Ma 2008]
- Zn2+ (bound, responsible for tetramer formation, removal or mutation of the binding sites by replacement of the histidine 400 and 408 by alanine leads to dimer formation); Leptospira interrogans [Zhang 2009]
- Zn2+ (enzymatic activity of LiCMS in the absence and presence of different metal ions. Zn2+ is an inhibitor); Leptospira interrogans [Ma 2008]
- Zn2+ (type II crystal structure contains two Zn2+ ions (which are located on the 2fold symmetry axis with an occupancy of 0.5) in the asymmetric unit. The type III crystal structure contains one Zn2+ ion in the asymmetric unit); Leptospira interrogans [Zhang 2009]

Inhibitors (-):
- mutant I458A is not inhibited by isoleucine, leucine does not inhibit the wild-type and the mutants H400A/H408A, Y430L, L451V, I458A, D431A, T464A, P493A, and Q495A; Leptospira interrogans [Zhang 2009]
- isoleucine; Leptospira interrogans [Xu 2004]
- isoleucine (end product feedback inhibition, competitive inhibition of the binding of pyruvate and acetyl-CoA; inhibits in a concentration-dependent manner. High selectivity of CMS for isoleucine over leucine is primarily dictated by the residues, Tyr430, Leu451, Tyr454, Ile458 and Val468, that form a hydrophobic pocket to accommodate the side chain of the inhibitor. Binding of isoleucine affects the binding of the substrate and coenzyme at the active site, possibly via conformational change of the dimer interface of the regulatory domain, leading to inhibition of the catalytic reaction, in a typical pattern of K-type inhibition); Leptospira interrogans [Zhang 2009]
- leucine (inhibits only the mutants Y454A and V468A); Leptospira interrogans [Zhang 2009]

Ki:
- 0.009 mM for isoleucine (V468A 0.6 mM pyruvate, 4 mM acetyl CoA, 0.8 mM MnCl2, 50 mM KCl, 15 nM enzyme, variable inhibitor concentrations, 0.1 M HEPES, pH 7.7); Leptospira interrogans [Zhang 2009]
- 0.009 mM for isoleucine (mutant V468A, calculated from the Cheng-Prusoff equation); Leptospira interrogans [Zhang 2009]
- 0.019 mM for isoleucine (wild-type, 0.6 mM pyruvate, 4 mM acetyl CoA, 0.8 mM MnCl2, 50 mM KCl, 15 nM enzyme, variable inhibitor concentrations, 0.1 M HEPES, pH 7.7); Leptospira interrogans [Zhang 2009]
- 0.019 mM for isoleucine (wild-type, calculated from the Cheng-Prusoff equation); Leptospira interrogans [Zhang 2009]
- 0.024 mM for isoleucine (T464A 0.6 mM pyruvate, 4 mM acetyl CoA, 0.8 mM MnCl2, 50 mM KCl, 15 nM enzyme, variable inhibitor concentrations, 0.1 M HEPES, pH 7.7); Leptospira interrogans [Zhang 2009]
- 0.024 mM for isoleucine (mutant T464A, calculated from the Cheng-Prusoff equation); Leptospira interrogans [Zhang 2009]
- 0.043 mM for isoleucine (H400A/H408A 0.6 mM pyruvate, 4 mM acetyl CoA, 0.8 mM MnCl2, 50 mM KCl, 15 nM enzyme, variable inhibitor concentrations, 0.1 M HEPES, pH 7.7); Leptospira interrogans [Zhang 2009]
- 0.043 mM for isoleucine (mutant H400A/H408A, calculated from the Cheng-Prusoff equation); Leptospira interrogans [Zhang 2009]
- 0.075 mM for leucine (mutant V468A, 0.6 mM pyruvate, 4 mM acetyl CoA, 0.8 mM MnCl2, 50 mM KCl, 15 nM enzyme, variable inhibitor concentrations, 0.1 M HEPES, pH 7.7); Leptospira interrogans [Zhang 2009]
- 0.075 mM for leucine (mutant V468A, calculated from the Cheng-Prusoff equation); Leptospira interrogans [Zhang 2009]
- 0.252 mM for isoleucine (L451V 0.6 mM pyruvate, 4 mM acetyl CoA, 0.8 mM MnCl2, 50 mM KCl, 15 nM enzyme, variable inhibitor concentrations, 0.1 M HEPES, pH 7.7); Leptospira interrogans [Zhang 2009]
- 0.252 mM for isoleucine (mutant L451V, calculated from the Cheng-Prusoff equation); Leptospira interrogans [Zhang 2009]
- 0.382 mM for isoleucine (D431A 0.6 mM pyruvate, 4 mM acetyl CoA, 0.8 mM MnCl2, 50 mM KCl, 15 nM enzyme, variable inhibitor concentrations, 0.1 M HEPES, pH 7.7); Leptospira interrogans [Zhang 2009]
- 0.382 mM for isoleucine (mutant D431A, calculated from the Cheng-Prusoff equation); Leptospira interrogans [Zhang 2009]
- 0.421 mM for isoleucine (Y454A 0.6 mM pyruvate, 4 mM acetyl CoA, 0.8 mM MnCl2, 50 mM KCl, 15 nM enzyme, variable inhibitor concentrations, 0.1 M HEPES, pH 7.7); Leptospira interrogans [Zhang 2009]
- 0.421 mM for isoleucine (mutant Y454A, calculated from the Cheng-Prusoff equation); Leptospira interrogans [Zhang 2009]
- 0.581 mM for isoleucine (P493A 0.6 mM pyruvate, 4 mM acetyl CoA, 0.8 mM MnCl2, 50 mM KCl, 15 nM enzyme, variable inhibitor concentrations, 0.1 M HEPES, pH 7.7); Leptospira interrogans [Zhang 2009]
- 0.581 mM for isoleucine (mutant P493A, calculated from the Cheng-Prusoff equation); Leptospira interrogans [Zhang 2009]
- 0.715 mM for isoleucine (Q495A 0.6 mM pyruvate, 4 mM acetyl CoA, 0.8 mM MnCl2, 50 mM KCl, 15 nM enzyme, variable inhibitor concentrations, 0.1 M HEPES, pH 7.7); Leptospira interrogans [Zhang 2009]
- 0.715 mM for isoleucine (mutant Q495A, calculated from the Cheng-Prusoff equation); Leptospira interrogans [Zhang 2009]
- 1.092 mM for isoleucine (Y430L 0.6 mM pyruvate, 4 mM acetyl CoA, 0.8 mM MnCl2, 50 mM KCl, 15 nM enzyme, variable inhibitor concentrations, 0.1 M HEPES, pH 7.7); Leptospira interrogans [Zhang 2009]
- 1.092 mM for isoleucine (mutant Y430L, calculated from the Cheng-Prusoff equation); Leptospira interrogans [Zhang 2009]
- 1.302 mM for leucine (mutant Y454A, 0.6 mM pyruvate, 4 mM acetyl CoA, 0.8 mM MnCl2, 50 mM KCl, 15 nM enzyme, variable inhibitor concentrations, 0.1 M HEPES, pH 7.7); Leptospira interrogans [Zhang 2009]
- 1.302 mM for leucine (mutant Y454A, calculated from the Cheng-Prusoff equation); Leptospira interrogans [Zhang 2009]

IC50:
- 0.041 mM for isoleucine (V468A 0.6 mM pyruvate, 4 mM acetyl CoA, 0.8 mM MnCl2, 50 mM KCl, 15 nM enzyme, variable inhibitor concentrations, 0.1 M HEPES, pH 7.7); Leptospira interrogans [Zhang 2009]
- 0.041 mM for isoleucine (mutant V468A, in the presence of 0.6 mM pyruvate, 4 mM acetyl-CoA, 0.8 mM MnCl2, 50 mM KCl, 15 nM CMS and a varied concentration of isoleucine (approx. 0-10 mM) in a total volume of 50 microL using 0.1 M Hepes, pH 7.7); Leptospira interrogans [Zhang 2009]
- 0.086 mM for isoleucine (wild-type, 0.6 mM pyruvate, 4 mM acetyl CoA, 0.8 mM MnCl2, 50 mM KCl, 15 nM enzyme, variable inhibitor concentrations, 0.1 M HEPES, pH 7.7); Leptospira interrogans [Zhang 2009]
- 0.086 mM for isoleucine (wild-type, in the presence of 0.6 mM pyruvate, 4 mM acetyl-CoA, 0.8 mM MnCl2, 50 mM KCl, 15 nM CMS and a varied concentration of isoleucine (approx. 0-10 mM) in a total volume of 50 microL using 0.1 M Hepes, pH 7.7); Leptospira interrogans [Zhang 2009]
- 0.153 mM for isoleucine (H400A/H408A 0.6 mM pyruvate, 4 mM acetyl CoA, 0.8 mM MnCl2, 50 mM KCl, 15 nM enzyme, variable inhibitor concentrations, 0.1 M HEPES, pH 7.7); Leptospira interrogans [Zhang 2009]
- 0.153 mM for isoleucine (mutant H400A/H408A, in the presence of 0.6 mM pyruvate, 4 mM acetyl-CoA, 0.8 mM MnCl2, 50 mM KCl, 15 nM CMS and a varied concentration of isoleucine (approx. 0-10 mM) in a total volume of 50 microL using 0.1 M Hepes, pH 7.7); Leptospira interrogans [Zhang 2009]
- 0.177 mM for isoleucine (T464A 0.6 mM pyruvate, 4 mM acetyl CoA, 0.8 mM MnCl2, 50 mM KCl, 15 nM enzyme, variable inhibitor concentrations, 0.1 M HEPES, pH 7.7); Leptospira interrogans [Zhang 2009]
- 0.177 mM for isoleucine (mutant T464A, in the presence of 0.6 mM pyruvate, 4 mM acetyl-CoA, 0.8 mM MnCl2, 50 mM KCl, 15 nM CMS and a varied concentration of isoleucine (approx. 0-10 mM) in a total volume of 50 microL using 0.1 M Hepes, pH 7.7); Leptospira interrogans [Zhang 2009]
- 0.343 mM for leucine (mutant V468A, 0.6 mM pyruvate, 4 mM acetyl CoA, 0.8 mM MnCl2, 50 mM KCl, 15 nM enzyme, variable inhibitor concentrations, 0.1 M HEPES, pH 7.7); Leptospira interrogans [Zhang 2009]
- 0.343 mM for leucine (mutant V468A, in the presence of 0.6 mM pyruvate, 4 mM acetyl-CoA, 0.8 mM MnCl2, 50 mM KCl, 15 nM CMS and a varied concentration of leucine (approx. 0-20 mM) in a total volume of 50 microL using 0.1 M Hepes, pH 7.7); Leptospira interrogans [Zhang 2009]
- 0.839 mM for isoleucine (L451V 0.6 mM pyruvate, 4 mM acetyl CoA, 0.8 mM MnCl2, 50 mM KCl, 15 nM enzyme, variable inhibitor concentrations, 0.1 M HEPES, pH 7.7); Leptospira interrogans [Zhang 2009]
- 0.839 mM for isoleucine (mutant L451V, in the presence of 0.6 mM pyruvate, 4 mM acetyl-CoA, 0.8 mM MnCl2, 50 mM KCl, 15 nM CMS and a varied concentration of isoleucine (approx. 0-10 mM) in a total volume of 50 microL using 0.1 M Hepes, pH 7.7); Leptospira interrogans [Zhang 2009]
- 2.519 mM for isoleucine (Y454A 0.6 mM pyruvate, 4 mM acetyl CoA, 0.8 mM MnCl2, 50 mM KCl, 15 nM enzyme, variable inhibitor concentrations, 0.1 M HEPES, pH 7.7); Leptospira interrogans [Zhang 2009]
- 2.519 mM for isoleucine (mutant Y454A, in the presence of 0.6 mM pyruvate, 4 mM acetyl-CoA, 0.8 mM MnCl2, 50 mM KCl, 15 nM CMS and a varied concentration of isoleucine (approx. 0-10 mM) in a total volume of 50 microL using 0.1 M Hepes, pH 7.7); Leptospira interrogans [Zhang 2009]
- 2.815 mM for isoleucine (D431A 0.6 mM pyruvate, 4 mM acetyl CoA, 0.8 mM MnCl2, 50 mM KCl, 15 nM enzyme, variable inhibitor concentrations, 0.1 M HEPES, pH 7.7); Leptospira interrogans [Zhang 2009]
- 2.815 mM for isoleucine (mutant D431A, in the presence of 0.6 mM pyruvate, 4 mM acetyl-CoA, 0.8 mM MnCl2, 50 mM KCl, 15 nM CMS and a varied concentration of isoleucine (approx. 0-10 mM) in a total volume of 50 microL using 0.1 M Hepes, pH 7.7); Leptospira interrogans [Zhang 2009]
- 3.704 mM for isoleucine (P493A 0.6 mM pyruvate, 4 mM acetyl CoA, 0.8 mM MnCl2, 50 mM KCl, 15 nM enzyme, variable inhibitor concentrations, 0.1 M HEPES, pH 7.7); Leptospira interrogans [Zhang 2009]
- 3.704 mM for isoleucine (mutant P493A, in the presence of 0.6 mM pyruvate, 4 mM acetyl-CoA, 0.8 mM MnCl2, 50 mM KCl, 15 nM CMS and a varied concentration of isoleucine (approx. 0-10 mM) in a total volume of 50 microL using 0.1 M Hepes, pH 7.7); Leptospira interrogans [Zhang 2009]
- 4.733 mM for isoleucine (Q495A 0.6 mM pyruvate, 4 mM acetyl CoA, 0.8 mM MnCl2, 50 mM KCl, 15 nM enzyme, variable inhibitor concentrations, 0.1 M HEPES, pH 7.7); Leptospira interrogans [Zhang 2009]
- 4.733 mM for isoleucine (mutant Q495A, in the presence of 0.6 mM pyruvate, 4 mM acetyl-CoA, 0.8 mM MnCl2, 50 mM KCl, 15 nM CMS and a varied concentration of isoleucine (approx. 0-10 mM) in a total volume of 50 microL using 0.1 M Hepes, pH 7.7); Leptospira interrogans [Zhang 2009]
- 5.073 mM for isoleucine (Y430L 0.6 mM pyruvate, 4 mM acetyl CoA, 0.8 mM MnCl2, 50 mM KCl, 15 nM enzyme, variable inhibitor concentrations, 0.1 M HEPES, pH 7.7); Leptospira interrogans [Zhang 2009]
- 5.073 mM for isoleucine (mutant Y430L, in the presence of 0.6 mM pyruvate, 4 mM acetyl-CoA, 0.8 mM MnCl2, 50 mM KCl, 15 nM CMS and a varied concentration of isoleucine (approx. 0-10 mM) in a total volume of 50 microL using 0.1 M Hepes, pH 7.7); Leptospira interrogans [Zhang 2009]
- 7.786 mM for leucine (mutant Y454A, 0.6 mM pyruvate, 4 mM acetyl CoA, 0.8 mM MnCl2, 50 mM KCl, 15 nM enzyme, variable inhibitor concentrations, 0.1 M HEPES, pH 7.7); Leptospira interrogans [Zhang 2009]
- 7.786 mM for leucine (mutant Y454A, in the presence of 0.6 mM pyruvate, 4 mM acetyl-CoA, 0.8 mM MnCl2, 50 mM KCl, 15 nM CMS and a varied concentration of leucine (approx. 0-20 mM) in a total volume of 50 microL using 0.1 M Hepes, pH 7.7); Leptospira interrogans [Zhang 2009]

KM:
- 0.04 mM for pyruvate (recombinant enzyme, pH 8.0, 37°C); Leptospira interrogans [Xu 2004]
- 0.043 mM for pyruvate; Leptospira interrogans [Xu 2004]
- 0.06 mM for pyruvate (wild type LiCMS); Leptospira interrogans [Ma 2008]
- 0.06 mM for pyruvate (wild type, kinetic data for the C-terminal region of LiCMS); Leptospira interrogans [Ma 2008]
- 0.06 mM for pyruvate (wild type, kinetic data for the catalytic reaction of the active site of LiCMS); Leptospira interrogans [Ma 2008]
- 0.06 mM for pyruvate (wild type, kinetic data for the substrate-binding site of LiCMS); Leptospira interrogans [Ma 2008]
- 0.06 mM for pyruvate (wild-type); Leptospira interrogans [Ma 2008]
- 0.06 mM for pyruvate (wild-type, 4 mM acetyl CoA, 0.8 mM MnCl2, 50 mM KCl, 15 nM enzyme, 0.1 M HEPES, pH 7.7); Leptospira interrogans [Zhang 2009]
- 0.06 mM for pyruvate (wild-type, in the presence of 0.8 mM MnCl2, 50 mM KCl, 15 nM CMS, in a total volume of 50 microL using 0.1 M Hepes, pH 7.7); Leptospira interrogans [Zhang 2009]
- 0.094 mM for pyruvate (wild-type, 1 microM isoleucine, 4 mM acetyl CoA, 0.8 mM MnCl2, 50 mM KCl, 15 nM enzyme, 0.1 M HEPES, pH 7.7); Leptospira interrogans [Zhang 2009]
- 0.094 mM for pyruvate (wild-type, in the presence of 0.001 mM isoleucine, 0.8 mM MnCl2, 50 mM KCl, 15 nM CMS, in a total volume of 50 microL using 0.1 M Hepes, pH 7.7); Leptospira interrogans [Zhang 2009]
- 0.098 mM for 2-oxoisovalerate (L81A mutant); Leptospira interrogans [Ma 2008]
- 0.105 mM for acetyl-CoA (I47V/E114V/H126Q/T204A/L238S mutant); Methanocaldococcus jannaschii [Atsumi 2008]
- 0.105 mM for acetyl-CoA (mutant CimA3.7); Methanocaldococcus jannaschii [Atsumi 2008]
- 0.105 mM for pyruvate (L104 mutant); Leptospira interrogans [Ma 2008]
- 0.105 mM for pyruvate (L104V mutant); Leptospira interrogans [Ma 2008]
- 0.105 mM for pyruvate (mutant L104V, kinetic data for the substrate-binding site of LiCMS); Leptospira interrogans [Ma 2008]
- 0.15 mM for pyruvate (LiCMSN mutant); Leptospira interrogans [Ma 2008]
- 0.15 mM for pyruvate (LiCMSN, N-terminal domain of LiCMS); Leptospira interrogans [Ma 2008]
- 0.15 mM for pyruvate (LiCMSN, kinetic data for the catalytic reaction of the active site of LiCMS); Leptospira interrogans [Ma 2008]
- 0.151 mM for 2-oxoisovalerate (Y144L mutant); Leptospira interrogans [Ma 2008]
- 0.153 mM for pyruvate (D304A mutant); Leptospira interrogans [Ma 2008]
- 0.153 mM for pyruvate (mutant D304A, kinetic data for the C-terminal region of LiCMS); Leptospira interrogans [Ma 2008]
- 0.17 mM for pyruvate (N310A mutant); Leptospira interrogans [Ma 2008]
- 0.17 mM for pyruvate (mutant N310A, kinetic data for the C-terminal region of LiCMS); Leptospira interrogans [Ma 2008]
- 0.178 mM for pyruvate (wild-type, 4 microM isoleucine, 4 mM acetyl CoA, 0.8 mM MnCl2, 50 mM KCl, 15 nM enzyme, 0.1 M HEPES, pH 7.7); Leptospira interrogans [Zhang 2009]
- 0.178 mM for pyruvate (wild-type, in the presence of 0.004 mM isoleucine, 0.8 mM MnCl2, 50 mM KCl, 15 nM CMS, in a total volume of 50 microL using 0.1 M Hepes, pH 7.7); Leptospira interrogans [Zhang 2009]
- 0.184 mM for pyruvate (wild type enzyme); Methanocaldococcus jannaschii [Atsumi 2008]
- 0.184 mM for pyruvate (wild-type); Methanocaldococcus jannaschii [Atsumi 2008]
- 0.198 mM for pyruvate (L81V mutant); Leptospira interrogans [Ma 2008]
- 0.198 mM for pyruvate (mutant L81V, kinetic data for the substrate-binding site of LiCMS); Leptospira interrogans [Ma 2008]
- 0.253 mM for 2-oxoisovalerate (L104V mutant); Leptospira interrogans [Ma 2008]
- 0.263 mM for pyruvate (D17N mutant); Leptospira interrogans [Ma 2008]
- 0.263 mM for pyruvate (mutant D17N, kinetic data for the catalytic reaction of the active site of LiCMS); Leptospira interrogans [Ma 2008]
- 0.282 mM for pyruvate (L81A mutant); Leptospira interrogans [Ma 2008]
- 0.282 mM for pyruvate (mutant L81A, kinetic data for the substrate-binding site of LiCMS); Leptospira interrogans [Ma 2008]
- 0.303 mM for acetyl-CoA (wild type enzyme); Methanocaldococcus jannaschii [Atsumi 2008]
- 0.303 mM for acetyl-CoA (wild-type); Methanocaldococcus jannaschii [Atsumi 2008]
- 0.342 mM for pyruvate (I47V/E114V/H126Q/T204A/L238S mutant); Methanocaldococcus jannaschii [Atsumi 2008]
- 0.342 mM for pyruvate (mutant CimA3.7); Methanocaldococcus jannaschii [Atsumi 2008]
- 0.465 mM for 2-oxobutyrate (L81A mutant); Leptospira interrogans [Ma 2008]
- 0.47-1 mM for 2-oxobutyrate (L104V mutant); Leptospira interrogans [Ma 2008]
- 0.626 mM for acetyl-CoA (T464A 0.6 mM pyruvate, 0.8 mM MnCl2, 50 mM KCl, 15 nM enzyme, 0.1 M HEPES, pH 7.7); Leptospira interrogans [Zhang 2009]
- 0.626 mM for acetyl-CoA (mutant T464A, in the presence of 0.8 mM MnCl2, 50 mM KCl, 15 nM CMS, in a total volume of 50 microL using 0.1 M Hepes, pH 7.7); Leptospira interrogans [Zhang 2009]
- 0.629 mM for acetyl-CoA (D431A 0.6 mM pyruvate, 0.8 mM MnCl2, 50 mM KCl, 15 nM enzyme, 0.1 M HEPES, pH 7.7); Leptospira interrogans [Zhang 2009]
- 0.629 mM for acetyl-CoA (mutant D431A, in the presence of 0.8 mM MnCl2, 50 mM KCl, 15 nM CMS, in a total volume of 50 microL using 0.1 M Hepes, pH 7.7); Leptospira interrogans [Zhang 2009]
- 0.695 mM for 2-oxobutyrate (wild type LiCMS); Leptospira interrogans [Ma 2008]
- 0.695 mM for 2-oxobutyrate (wild-type); Leptospira interrogans [Ma 2008]
- 0.712 mM for acetyl-CoA (Q495A 0.6 mM pyruvate, 0.8 mM MnCl2, 50 mM KCl, 15 nM enzyme, 0.1 M HEPES, pH 7.7); Leptospira interrogans [Zhang 2009]
- 0.712 mM for acetyl-CoA (mutant Q495A, in the presence of 0.8 mM MnCl2, 50 mM KCl, 15 nM CMS, in a total volume of 50 microL using 0.1 M Hepes, pH 7.7); Leptospira interrogans [Zhang 2009]
- 0.743 mM for acetyl-CoA (P493A 0.6 mM pyruvate, 0.8 mM MnCl2, 50 mM KCl, 15 nM enzyme, 0.1 M HEPES, pH 7.7); Leptospira interrogans [Zhang 2009]
- 0.743 mM for acetyl-CoA (mutant P493A, in the presence of 0.8 mM MnCl2, 50 mM KCl, 15 nM CMS, in a total volume of 50 microL using 0.1 M Hepes, pH 7.7); Leptospira interrogans [Zhang 2009]
- 0.803 mM for acetyl-CoA (Y454A 0.6 mM pyruvate, 0.8 mM MnCl2, 50 mM KCl, 15 nM enzyme, 0.1 M HEPES, pH 7.7); Leptospira interrogans [Zhang 2009]
- 0.803 mM for acetyl-CoA (mutant Y454A, in the presence of 0.8 mM MnCl2, 50 mM KCl, 15 nM CMS, in a total volume of 50 microL using 0.1 M Hepes, pH 7.7); Leptospira interrogans [Zhang 2009]
- 0.838 mM for acetyl-CoA (I458A 0.6 mM pyruvate, 0.8 mM MnCl2, 50 mM KCl, 15 nM enzyme, 0.1 M HEPES, pH 7.7); Leptospira interrogans [Zhang 2009]
- 0.838 mM for acetyl-CoA (mutant I458A, in the presence of 0.8 mM MnCl2, 50 mM KCl, 15 nM CMS, in a total volume of 50 microL using 0.1 M Hepes, pH 7.7); Leptospira interrogans [Zhang 2009]
- 0.979 mM for pyruvate (T179A mutant); Leptospira interrogans [Ma 2008]
- 0.979 mM for pyruvate (mutant T179A, kinetic data for the catalytic reaction of the active site of LiCMS); Leptospira interrogans [Ma 2008]
- 1.023 mM for glyoxylate (Y144V mutant); Leptospira interrogans [Ma 2008]
- 1.097 mM for acetyl-CoA (Y430L 0.6 mM pyruvate, 0.8 mM MnCl2, 50 mM KCl, 15 nM enzyme, 0.1 M HEPES, pH 7.7); Leptospira interrogans [Zhang 2009]
- 1.097 mM for acetyl-CoA (mutant Y430L, in the presence of 0.8 mM MnCl2, 50 mM KCl, 15 nM CMS, in a total volume of 50 microL using 0.1 M Hepes, pH 7.7); Leptospira interrogans [Zhang 2009]
- 1.116 mM for acetyl-CoA (V468A 0.6 mM pyruvate, 0.8 mM MnCl2, 50 mM KCl, 15 nM enzyme, 0.1 M HEPES, pH 7.7); Leptospira interrogans [Zhang 2009]
- 1.116 mM for acetyl-CoA (mutant V468A, in the presence of 0.8 mM MnCl2, 50 mM KCl, 15 nM CMS, in a total volume of 50 microL using 0.1 M Hepes, pH 7.7); Leptospira interrogans [Zhang 2009]
- 1.118 mM for acetyl-CoA (wild type LiCMS); Leptospira interrogans [Ma 2008]
- 1.118 mM for acetyl-CoA (wild type, kinetic data for the C-terminal region of LiCMS); Leptospira interrogans [Ma 2008]
- 1.118 mM for acetyl-CoA (wild type, kinetic data for the catalytic reaction of the active site of LiCMS); Leptospira interrogans [Ma 2008]
- 1.118 mM for acetyl-CoA (wild type, kinetic data for the substrate-binding site of LiCMS); Leptospira interrogans [Ma 2008]
- 1.118 mM for acetyl-CoA (wild-type); Leptospira interrogans [Ma 2008]
- 1.118 mM for acetyl-CoA (wild-type, 0.6 mM pyruvate, 0.8 mM MnCl2, 50 mM KCl, 15 nM enzyme, 0.1 M HEPES, pH 7.7); Leptospira interrogans [Zhang 2009]
- 1.118 mM for acetyl-CoA (wild-type, in the presence of 0.8 mM MnCl2, 50 mM KCl, 15 nM CMS, in a total volume of 50 microL using 0.1 M Hepes, pH 7.7); Leptospira interrogans [Zhang 2009]
- 1.137 mM for acetyl-CoA (L81A mutant); Leptospira interrogans [Ma 2008]
- 1.137 mM for acetyl-CoA (mutant L81A, kinetic data for the substrate-binding site of LiCMS); Leptospira interrogans [Ma 2008]
- 1.214 mM for acetyl-CoA (L81V mutant); Leptospira interrogans [Ma 2008]
- 1.214 mM for acetyl-CoA (mutant L81V, kinetic data for the substrate-binding site of LiCMS); Leptospira interrogans [Ma 2008]
- 1.272 mM for pyruvate (L311A mutant); Leptospira interrogans [Ma 2008]
- 1.272 mM for pyruvate (mutant L311A, kinetic data for the C-terminal region of LiCMS); Leptospira interrogans [Ma 2008]
- 1.47 mM for glyoxylate (wild type LiCMS); Leptospira interrogans [Ma 2008]
- 1.47 mM for glyoxylate (wild-type); Leptospira interrogans [Ma 2008]
- 1.511 mM for acetyl-CoA (E146D mutant); Leptospira interrogans [Ma 2008]
- 1.511 mM for acetyl-CoA (mutant E146D, kinetic data for the catalytic reaction of the active site of LiCMS); Leptospira interrogans [Ma 2008]
- 1.554 mM for acetyl-CoA (H400A/H408A 0.6 mM pyruvate, 0.8 mM MnCl2, 50 mM KCl, 15 nM enzyme, 0.1 M HEPES, pH 7.7); Leptospira interrogans [Zhang 2009]
- 1.554 mM for acetyl-CoA (mutant H400A/H408A, in the presence of 0.8 mM MnCl2, 50 mM KCl, 15 nM CMS, in a total volume of 50 microL using 0.1 M Hepes, pH 7.7); Leptospira interrogans [Zhang 2009]
- 1.691 mM for acetyl-CoA (Y144V mutant); Leptospira interrogans [Ma 2008]
- 1.691 mM for acetyl-CoA (mutant Y144V, kinetic data for the substrate-binding site of LiCMS); Leptospira interrogans [Ma 2008]
- 1.711 mM for acetyl-CoA (L451V 0.6 mM pyruvate, 0.8 mM MnCl2, 50 mM KCl, 15 nM enzyme, 0.1 M HEPES, pH 7.7); Leptospira interrogans [Zhang 2009]
- 1.711 mM for acetyl-CoA (mutant L451V, in the presence of 0.8 mM MnCl2, 50 mM KCl, 15 nM CMS, in a total volume of 50 microL using 0.1 M Hepes, pH 7.7); Leptospira interrogans [Zhang 2009]
- 1.904 mM for acetyl-CoA (Y144L mutant); Leptospira interrogans [Ma 2008]
- 1.904 mM for acetyl-CoA (mutant Y144L, kinetic data for the substrate-binding site of LiCMS); Leptospira interrogans [Ma 2008]
- 10.6 mM for glyoxylate (L81A mutant); Leptospira interrogans [Ma 2008]
- 12.61 mM for 2-oxobutyrate (Y144L mutant); Leptospira interrogans [Ma 2008]
- 15.53 mM for pyruvate (Y144L mutant); Leptospira interrogans [Ma 2008]
- 15.53 mM for pyruvate (mutant Y144L, kinetic data for the substrate-binding site of LiCMS); Leptospira interrogans [Ma 2008]
- 2.036 mM for pyruvate (D17A mutant); Leptospira interrogans [Ma 2008]
- 2.036 mM for pyruvate (mutant D17A, kinetic data for the catalytic reaction of the active site of LiCMS); Leptospira interrogans [Ma 2008]
- 2.272 mM for acetyl-CoA (wild-type, 20 microM isoleucine, 0.6 mM pyruvate, 0.8 mM MnCl2, 50 mM KCl, 15 nM enzyme, 0.1 M HEPES, pH 7.7); Leptospira interrogans [Zhang 2009]
- 2.272 mM for acetyl-CoA (wild-type, in the presence of 0.02 mM isoleucine, 0.8 mM MnCl2, 50 mM KCl, 15 nM CMS, in a total volume of 50 microL using 0.1 M Hepes, pH 7.7); Leptospira interrogans [Zhang 2009]
- 2.391 mM for acetyl-CoA (E146Q mutant); Leptospira interrogans [Ma 2008]
- 2.391 mM for acetyl-CoA (mutant E146Q, kinetic data for the catalytic reaction of the active site of LiCMS); Leptospira interrogans [Ma 2008]
- 2.409 mM for acetyl-CoA (N310A mutant); Leptospira interrogans [Ma 2008]
- 2.409 mM for acetyl-CoA (mutant N310A, kinetic data for the C-terminal region of LiCMS); Leptospira interrogans [Ma 2008]
- 2.898 mM for glyoxylate (L104V mutant); Leptospira interrogans [Ma 2008]
- 2.924 mM for 2-oxobutyrate (L81V mutant); Leptospira interrogans [Ma 2008]
- 3.028 mM for acetyl-CoA (L104V mutant); Leptospira interrogans [Ma 2008]
- 3.028 mM for acetyl-CoA (mutant L104V, kinetic data for the substrate-binding site of LiCMS); Leptospira interrogans [Ma 2008]
- 3.2 mM for acetyl-CoA (measured by CoA formation); Rhodospirillum rubrum [Berg 2009]
- 3.498 mM for glyoxylate (Y144L mutant); Leptospira interrogans [Ma 2008]
- 4.246 mM for acetyl-CoA (wild-type, 60 microM isoleucine, 0.6 mM pyruvate, 0.8 mM MnCl2, 50 mM KCl, 15 nM enzyme, 0.1 M HEPES, pH 7.7); Leptospira interrogans [Zhang 2009]
- 4.246 mM for acetyl-CoA (wild-type, in the presence of 0.06 mM isoleucine, 0.8 mM MnCl2, 50 mM KCl, 15 nM CMS, in a total volume of 50 microL using 0.1 M Hepes, pH 7.7); Leptospira interrogans [Zhang 2009]
- 5.186 mM for acetyl-CoA (F83A mutant); Leptospira interrogans [Ma 2008]
- 5.186 mM for acetyl-CoA (R16K/R16Q mutant); Leptospira interrogans [Ma 2008]
- 5.186 mM for acetyl-CoA (mutant F83A, kinetic data for the catalytic reaction of the active site of LiCMS); Leptospira interrogans [Ma 2008]
- 5.273 mM for acetyl-CoA (LiCMSN mutant); Leptospira interrogans [Ma 2008]
- 5.273 mM for acetyl-CoA (LiCMSN, N-terminal domain of LiCMS); Leptospira interrogans [Ma 2008]
- 5.273 mM for acetyl-CoA (LiCMSN, kinetic data for the catalytic reaction of the active site of LiCMS); Leptospira interrogans [Ma 2008]
- 5.851 mM for acetyl-CoA (D304A mutant); Leptospira interrogans [Ma 2008]
- 5.851 mM for acetyl-CoA (mutant D304A, kinetic data for the C-terminal region of LiCMS); Leptospira interrogans [Ma 2008]
- 52.85 mM for 2-oxoisovalerate (Y144V mutant); Leptospira interrogans [Ma 2008]
- 6.519 mM for 2-oxobutyrate (Y144V mutant); Leptospira interrogans [Ma 2008]
- 6.859 mM for pyruvate (Y144V mutant); Leptospira interrogans [Ma 2008]
- 6.859 mM for pyruvate (mutant Y144V, kinetic data for the substrate-binding site of LiCMS); Leptospira interrogans [Ma 2008]
- 7.225 mM for glyoxylate (L81V mutant); Leptospira interrogans [Ma 2008]
- 8.921 mM for acetyl-CoA (L311A mutant); Leptospira interrogans [Ma 2008]
- 8.921 mM for acetyl-CoA (mutant L311A, kinetic data for the C-terminal region of LiCMS); Leptospira interrogans [Ma 2008]

Enzyme: EC 2.3.3.21: (R)-citramalate synthase.
Class: Transferases > Acyltransferases > Acyl groups converted into alkyl groups on transfer
Synonyms: CimA, cimA protein, CimA3.7, citramalate lyase, citramalate synthase, CMS, DET0825, EC 2.3.1.182, LA2350, LiCMS, LiCMSC
KEGG pathways: C5-Branched dibasic acid metabolism; Microbial metabolism in diverse environments; Valine, leucine and isoleucine biosynthesis
MetaCyc pathways: L-isoleucine biosynthesis II; glyoxylate assimilation; itaconate degradation
BRENDA pathways: isoleucine metabolism
Protein:
- Leptospira interrogans, Dehalococcoides mccartyi 195, Rhodospirillum rubrum, Methanocaldococcus jannaschii, Escherichia coli, Geobacter sulfurreducens [Ma 2008, Tang 2009, Berg 2009, Wang 2014, Yang 2014, Wu 2016, Parimi 2017, Webb 2018, Shi 2016]
- an aerobic unicellular marine cyanobacterium, gene cimA; Crocosphaera subtropica ATCC 51142 [Wu 2010]
- and JCL16, KS145, SA405, SA408; Methanocaldococcus jannaschii, Methanocaldococcus jannaschii BW25113 [Atsumi 2008]
- gene MJ1392 or cimA; Methanocaldococcus jannaschii [Howell 1999]
- leptospirosis pathogen; Leptospira interrogans [Zhang 2009]
- serotype lai strain 56601; serotype lai strain 56601, gene cimA or LA2350; Leptospira interrogans [Xu 2004]
- B0K6M2; Thermoanaerobacter sp., Thermoanaerobacter sp. X514 [Feng 2009]
- cimA (Q58787); Methanocaldococcus jannaschii, Methanocaldococcus jannaschii DSM 2661 [Wu 2017, Parimi 2017]
- cimA (Q74C76) (2-isopropylmalate synthase); Geobacter sulfurreducens [Risso 2008]

References:
[Xu 2004] Xu, H.; Zhang, Y.; Guo, X.; Ren, S.; Staempfli, A.A.; Chiao, J.; Jiang, W.; Zhao, G. Isoleucine biosynthesis in Leptospira interrogans serotype lai strain 56601 proceeds via a threonine-independent pathway (2004), J. Bacteriol., 186, 5400-5409.
[Howell 1999] Howell, D.M.; Xu, H.; White, R.H. (R)-citramalate synthase in methanogenic archaea (1999), J. Bacteriol., 181, 331-333.
[Ma 2008] Ma, J.; Zhang, P.; Zhang, Z.; Zha, M.; Xu, H.; Zhao, G.; Ding, J. Molecular basis of the substrate specificity and the catalytic mechanism of citramalate synthase from Leptospira interrogans (2008), Biochem. J., 415, 45-56.
[Atsumi 2008] Atsumi, S.; Liao, J.C. Directed evolution of Methanococcus jannaschii citramalate synthase for biosynthesis of 1-propanol and 1-butanol by Escherichia coli (2008), Appl. Environ. Microbiol., 74, 7802-7808.
[Risso 2008] Risso, C.; Van Dien, S.J.; Orloff, A.; Lovley, D.R.; Coppi, M.V. Elucidation of an alternate isoleucine biosynthesis pathway in Geobacter sulfurreducens (2008), J. Bacteriol., 190, 2266-2274.
[Feng 2009] Feng, X.; Mouttaki, H.; Lin, L.; Huang, R.; Wu, B.; Hemme, C.L.; He, Z.; Zhang, B.; Hicks, L.M.; Xu, J.; Zhou, J.; Tang, Y.J. Characterization of the central metabolic pathways in Thermoanaerobacter sp. strain X514 via isotopomer-assisted metabolite analysis (2009), Appl. Environ. Microbiol., 75, 5001-5008.
[Zhang 2009] Zhang, P.; Ma, J.; Zhang, Z.; Zha, M.; Xu, H.; Zhao, G.; Ding, J. Molecular basis of the inhibitor selectivity and insights into the feedback inhibition mechanism of citramalate synthase from Leptospira interrogans (2009), Biochem. J., 421, 133-143.
[Tang 2009] Tang, Y.J.; Yi, S.; Zhuang, W.Q.; Zinder, S.H.; Keasling, J.D.; Alvarez-Cohen, L. Investigation of carbon metabolism in "Dehalococcoides ethenogenes" strain 195 by use of isotopomer and transcriptomic analyses (2009), J. Bacteriol., 191, 5224-5231.
[Berg 2009] Berg, I.; Ivanovsky, R. Enzymes of the citramalate cycle in Rhodospirillum rubrum (2009), Microbiology, 78, 16-24.
[Wu 2010] Wu, B.; Zhang, B.; Feng, X.; Rubens, J.; Huang, R.; Hicks, L.; Pakrasi, H.; Tang, Y. Alternative isoleucine synthesis pathway in cyanobacterial species (2010), Microbiology, 156, 596-602.
[Wang 2014] Wang, Q.; Liu, X.; Qi, Q. Biosynthesis of poly(3-hydroxybutyrate-co-3-hydroxyvalerate) from glucose with elevated 3-hydroxyvalerate fraction via combined citramalate and threonine pathway in Escherichia coli (2014), Appl. Microbiol. Biotechnol., 98, 3923-3931 .
[Yang 2014] Yang, J.; Choi, Y.; Lee, S.; Kang, K.; Lee, H.; Oh, Y.; Lee, S.; Park, S.; Lee, S. Metabolic engineering of Escherichia coli for biosynthesis of poly(3-hydroxybutyrate-co-3-hydroxyvalerate) from glucose (2014), Appl. Microbiol. Biotechnol., 98, 95-104 .
[Wu 2016] Wu, X.; Eiteman, M.A. Production of citramalate by metabolically engineered Escherichia coli (2016), Biotechnol. Bioeng., 113, 2670-2675 .
[Wu 2017] Wu, X.; Eiteman, M.A. Synthesis of citramalic acid from glycerol by metabolically engineered Escherichia coli (2017), J. Ind. Microbiol. Biotechnol., 44, 1483-1490 .
[Parimi 2017] Parimi, N.S.; Durie, I.A.; Wu, X.; Niyas, A.M.M.; Eiteman, M.A. Eliminating acetate formation improves citramalate production by metabolically engineered Escherichia coli (2017), Microb. Cell Fact., 16, 114 .
[Webb 2018] Webb, J.P.; Arnold, S.A.; Baxter, S.; Hall, S.J.; Eastham, G.; Stephens, G. Efficient bio-production of citramalate using an engineered Escherichia coli strain (2018), Microbiology, 164, 133-141 .
[Shi 2016] Shi, S.; Si, T.; Liu, Z.; Zhang, H.; Ang, E.L.; Zhao, H. Metabolic engineering of a synergistic pathway for n-butanol production in Saccharomyces cerevisiae (2016), Sci. Rep., 6, 25675 .